OptFlux repository model iNF518: Amino Acid Metabolism
Organism: Lactococcus lactis
51 reactions and 41 genes.

- 3 Methyl 2 oxobutanoate + H + Nicotinamide adenine dinucleotide reduced <=> 2 hydroxy 3 methyl butanoate + NAD+ in the cytoplasm. 2 hydroxy 3 methylbutanoate dehydrogenase, encoded by llmg_1131.
- S 3 Methyl 2 oxopentanoate + H + Nicotinamide adenine dinucleotide reduced <=> 2 hydroxy 3 methyl pentanoate + NAD+ in the cytoplasm. 2 hydroxy 3 methylpentanoate dehydrogenase, encoded by llmg_1131.
- S 3 Methyl 2 oxopentanoate + H => 2_Methylbutanal + CO2 in the cytoplasm. 3 methyl 2 oxopentanoate decarboxylase (EC 4.1.1.72), no gene assigned.
- 2_Methylbutanal + H2O + NAD+ <=> 2 methyl butanoic acid + 2 H + Nicotinamide adenine dinucleotide reduced in the cytoplasm. 2 methylbutanal dehydrogenase acid forming, no gene assigned.
- 2 methyl butanoic acid [cytoplasm] + H [cytoplasm] <=> 2 methyl butanoic acid [extracellular] + H [extracellular]. 2 methylbutanoic acid transport H symport, no gene assigned.
- 2_Methylbutanal [cytoplasm] <=> 2_Methylbutanal [extracellular]. 2 methylbutanal transport, no gene assigned.
- 2_Oxoglutarate [extracellular] + H [extracellular] <=> 2_Oxoglutarate [cytoplasm] + H [cytoplasm]. 2 oxoglutarate transport inout via proton symport, no gene assigned.
- 2_Oxoglutarate + N6 Acetyl LL 2 6 diaminoheptanedioate + H <=> N Acetyl L 2 amino 6 oxopimelate + L_Glutamate in the cytoplasm. acetyldiaminopimelate transaminase, no gene assigned.
- 4 Hydroxy L glutamate + 2_Oxoglutarate <=> D 4 Hydroxy 2 oxoglutarate + L_Glutamate in the cytoplasm. aspartate transaminase, encoded by llmg_2019.
- 2_Oxoglutarate + L_Cysteine + H <=> L_Glutamate + Mercaptopyruvate in the cytoplasm. aspartate transaminase, encoded by llmg_2019.
- 2_Oxoglutarate + L_Tyrosine <=> 3 4 Hydroxyphenyl pyruvate + L_Glutamate in the cytoplasm. aspartate transaminase, encoded by llmg_0066 or llmg_2019.
- 2_Oxoglutarate + L_Tyrosine <=> 3 4 Hydroxyphenyl pyruvate + L_Glutamate in the cytoplasm. tyrosine transaminase (EC 2.6.1.1, 2.6.1.5, 2.6.1.57), encoded by llmg_1298.
- 2_Oxoglutarate + L_Phenylalanine <=> L_Glutamate + Phenylpyruvate in the cytoplasm. aspartate transaminase, encoded by llmg_0066 or llmg_2019.
- ATP + L_Glutamate => ADP + L Glutamate 5 phosphate in the cytoplasm. glutamate 5 kinase (EC 2.7.2.11), encoded by llmg_0885.
- 2_Oxoglutarate + L_Leucine <=> 4 Methyl 2 oxopentanoate + L_Glutamate in the cytoplasm. leucine transaminase (EC 2.6.1.42, 2.6.1.6, 2.6.1.67), encoded by llmg_1181.
- 4 Methyl 2 oxopentanoate + H + Nicotinamide adenine dinucleotide reduced <=> L 2 hydroxyisocaproate + NAD+ in the cytoplasm. L 2 hydroxyisocaproate dehydrogenase, encoded by llmg_1131.
- 4 Methyl 2 oxopentanoate + Coenzyme_A + NAD+ <=> CO2 + Isovaleryl_CoA + Nicotinamide adenine dinucleotide reduced in the cytoplasm. 2 oxoisovalerate dehydrogenase acylating 4 methyl 2 oxopentaoate, encoded by (llmg_0073 and llmg_0074) and llmg_0072 and llmg_0071. Closed in the default model.
- Isovaleryl_CoA + Phosphate => Coenzyme_A + isovaleryl_phosphate in the cytoplasm. isovaleryl coa phosphotransacetylation, encoded by llmg_0763.
- 3 Methyl 2 oxobutanoate + Coenzyme_A + NAD+ => CO2 + Isobutyryl_CoA + Nicotinamide adenine dinucleotide reduced in the cytoplasm. 2 oxoisovalerate dehydrogenase acylating 3 methyl 2 oxobutanoate (EC 1.2.1.25), encoded by (llmg_0073 and llmg_0074) and llmg_0072 and llmg_0071. Closed in the default model.
- Isobutyryl_CoA + Phosphate => Coenzyme_A + isobutyryl_phosphate in the cytoplasm. isobutyryl phosphotransacetylase, encoded by llmg_0763.
- S 3 Methyl 2 oxopentanoate + Coenzyme_A + NAD+ => 2 Methylbutanoyl CoA + CO2 + Nicotinamide adenine dinucleotide reduced in the cytoplasm. 2 oxoisovalerate dehydrogenase acylating 3 methyl 2 oxopentanoate (EC 1.2.1, 1.2.1.25), encoded by (llmg_0073 and llmg_0074) and llmg_0072 and llmg_0071. Closed in the default model.
- 2 Methylbutanoyl CoA + Phosphate => 2 methylbutanoyl p + Coenzyme_A in the cytoplasm. 2 oxobutanoyl coa phosphotransacetylation, encoded by llmg_0763.
- 2 methylbutanoyl p + ADP => 2 methyl butanoic acid + ATP in the cytoplasm. 2 methylbutanoyl p acyl kinase, encoded by llmg_2288 or llmg_2289.
- ADP + isobutyryl_phosphate => 2 methylpropanoic acid + ATP in the cytoplasm. isobutyryl p acyl kinase, encoded by llmg_2288 or llmg_2289.
- 2 methylpropanoic acid [cytoplasm] + H [cytoplasm] <=> 2 methylpropanoic acid [extracellular] + H [extracellular]. 2 methylpropanoic acid transport H symport, no gene assigned.
- ADP + isovaleryl_phosphate => 3 methylbutanoic acid + ATP in the cytoplasm. isovaleryl p acyl kinase, encoded by llmg_2288 or llmg_2289.
- H + Phenylpyruvate => CO2 + Phenylacetaldehyde in the cytoplasm. Phenylpyruvate decarboxylase, encoded by llmg_2197.
- O2 + Phenylpyruvate => Benzaldehyde + H + Oxalate in the cytoplasm. phenylpyruvate oxidation chemical, no gene assigned.
- L_Alanine [extracellular] + H [extracellular] <=> L_Alanine [cytoplasm] + H [cytoplasm]. L alanine transport inout via proton symport, encoded by llmg_0375 or llmg_0376.
- Chorismate + L_Glutamine => Anthranilate + L_Glutamate + H + Pyruvate in the cytoplasm. anthranilate synthase, encoded by llmg_1030 and llmg_1031.
- Anthranilate + 5 Phospho alpha D ribose 1 diphosphate => Diphosphate + N 5 Phospho D ribosyl anthranilate in the cytoplasm. anthranilate phosphoribosyltransferase (EC 2.4.2.18), encoded by llmg_1032.
- N 5 Phospho D ribosyl anthranilate <=> 1 2 Carboxyphenylamino 1 deoxy D ribulose 5 phosphate in the cytoplasm. phosphoribosylanthranilate isomerase (EC 5.3.1.24), encoded by llmg_1039.
- 1 2 Carboxyphenylamino 1 deoxy D ribulose 5 phosphate + H => C 3 Indolyl glycerol 3 phosphate + CO2 + H2O in the cytoplasm. indole 3 glycerol phosphate synthase (EC 4.1.1.48), encoded by llmg_1038.
- C 3 Indolyl glycerol 3 phosphate + L_Serine => Glyceraldehyde 3 phosphate + H2O + L_Tryptophan in the cytoplasm. tryptophan synthase indoleglycerol phosphate (EC 4.2.1.20), encoded by llmg_1041 and llmg_1042.
- ATP + tRNA Trp + L_Tryptophan => AMP + H + Diphosphate + L Tryptophanyl tRNA Trp in the cytoplasm. Tryptophanyl tRNA synthetase (EC 6.1.1.2), encoded by llmg_0079.
- L_Aspartate + ATP + tRNA Asp => AMP + L Aspartyl tRNA Asp + H + Diphosphate in the cytoplasm. Aspartyl tRNA synthetase (EC 6.1.1.12, 6.1.1.23), encoded by llmg_2215.
- Chorismate => Prephenate in the cytoplasm. chorismate mutase (EC 5.4.99.5), encoded by llmg_2481.
- 2 Dehydro 3 deoxy D arabino heptonate 7 phosphate => 3_Dehydroquinate + Phosphate in the cytoplasm. 3 dehydroquinate synthase (EC 4.2.3.4), encoded by llmg_1938.
- D erythro 1 Imidazol 4 yl glycerol 3 phosphate + H => H2O + 3 Imidazol 4 yl 2 oxopropyl phosphate in the cytoplasm. imidazoleglycerol phosphate dehydratase (EC 4.2.1.19), encoded by llmg_1294.
- ATP + L_Leucine + tRNA Leu => AMP + H + L Leucyl tRNA Leu + Diphosphate in the cytoplasm. Leucyl tRNA synthetase (EC 6.1.1.4), encoded by llmg_1741.
- O Acetyl L homoserine + Hydrogen_sulfide <=> Acetate + H + L_Homocysteine in the cytoplasm. O Acetyl L homoserine acetate lyase adding methanethiol, encoded by llmg_0091.
- ATP + H2O + L_Methionine => S Adenosyl L methionine + Phosphate + Diphosphate in the cytoplasm. methionine adenosyltransferase (EC 2.5.1.6), encoded by llmg_2160.
- H2O + S Ribosyl L homocysteine => L_Homocysteine + D_Ribose in the cytoplasm. ribosylhomocysteinase, no gene assigned.
- L_Serine => Ammonium + Pyruvate in the cytoplasm. L serine deaminase (EC 4.3.1.15, 4.3.1.17, 4.3.1.19), encoded by llmg_1732 and llmg_1733.
- ATP + Shikimate => ADP + H + Shikimate 5 phosphate in the cytoplasm. shikimate kinase (EC 2.7.1.71), encoded by llmg_1925.
- H2O + O Phospho L homoserine => Phosphate + L_Threonine in the cytoplasm. threonine synthase (EC 4.2.3.1), encoded by llmg_2387.
- L_Threonine <=> Acetaldehyde + Glycine in the cytoplasm. threonine aldolase (EC 4.1.2.48, 4.1.2.5), encoded by llmg_0563.
- L_Threonine => 2_Oxobutanoate + Ammonium in the cytoplasm. L threonine deaminase (EC 4.3.1.19), encoded by llmg_1278 or llmg_1279 or llmg_1276.
- ATP + L_Threonine + tRNA Thr => AMP + H + Diphosphate + L Threonyl tRNA Thr in the cytoplasm. Threonyl tRNA synthetase (EC 6.1.1.3), encoded by llmg_2169.
- Indole + L_Serine => H2O + L_Tryptophan in the cytoplasm. tryptophan synthase indole (EC 4.2.1.122, 4.2.1.20), encoded by llmg_1041 and llmg_1042.
- ATP + tRNA Tyr + L_Tyrosine => AMP + H + Diphosphate + L Tyrosyl tRNA Tyr in the cytoplasm. Tyrosyl tRNA synthetase (EC 6.1.1.1), encoded by llmg_0401.